IL-3 signaling pathway
Mus musculus pathway, WikiPathways WP373
This pathway was inferred from Homo sapiens pathway WP286(r21281)] with a 90% conversion rate.
Classified as: interleukin-3 signaling pathway

Interleukin-3 belongs to a family of cytokines, which includes IL-5 and GM-CSF. It signals through a receptor complex comprising of an IL-3 specific IL-3 receptor alpha subunit (IL3RA) and a common beta chain, which is shared between all members of this cytokine family. Binding of IL-3 to IL3RA recruits the beta chain to the complex, which activates the JAK/STAT, MAPK and PI 3-kinase signaling modules.

Source: NetPath

Interactions:
- CSF2RB -> Il3ra
- Il3ra -> Jak1
- Il3ra -> Jak2
- Jak2 -> Stat5b
- Tec -> Vav1
- D is linked to D
- Pik3cd -> Pik3cd
- Pik3cd -> Pik3r2
- Raf1 -> Map2k1
- Ptpn6 -> PILRB
- Ptpn6 -> Cbl
- Cbl -> Fyn
- Sos1 -> Grb2
- Sos1 -> Mapk9
- Sos1 -> Pak1
- Ptpn11 -> PILRB
- Ptpn11 -> Pik3r1
- Lyn -> Syk
- Prkca -> Prkca (dashed line)
- D -> Bad
- Src -> Src
- Src -> Stat3
- Bcl2 -> Bax
- Mapk1 -> Bcl2
- Mapk1 -> Gata1
- Mapk1 -> Gata2
- Mapk3 -> Gata1
- Mapk3 -> Mapk3 (dashed line)
- Mapk14 is linked to D
- D -> Mapkapk2
- Akt1 -> Bad
- Akt1 -> Creb1
- Bcl2l11 -> Ywhab
- Pxn -> Vcl
- Slc2a1 -> Slc2a1 (dashed line)
- Prkaca -> Bcl2
- SOCS2 -> Socs3
- Nfkb1 -> Nfkb1 (dashed line)
- Ptk2 -> Pxn

Also drawn, without a connecting line: Rara; Rxra

Genes and proteins (100): Il3, Stat1, Raf1, Stat5a, Fcer2a, Slc2a1, Kcnip3, Cbl, Ptpn6, Atf2, Shc1, Mapk7, Jak2, Pxn, Ywhaz, Vcl, Stat6, Gab1, Tec, Tyk2, Matk, Mapk1, Ptk2, Pik3cd, Gata2, Pik3r1, Lyn, Bad, Bcl2l11, Grb2, Csf2rb, Sos1, Atf1, Vav1, Chek1, Crk, Jak1, Stat3, Prkca, Id1, Rack1, Mapk8, Gab2, Stat5b, Prkaca, Bmx, Lck, Ywhab, Mapk3, Gm2423, Dnm1, Birc5, Mapk14, Il3ra, Ppp2ca, Akt1, Nfkb1, Rps6kb2, Gsk3b, Tnfrsf1b, Bcl2, Spi1, Prkcb, Gata1, Mras, Kras, Mmp9, Ptpn11, Creb1, Rap1a, Rara, Syk, Src, Pik3ca, Bax, Mapkapk2, Cish, Pik3r2, Mapk9, Hspb1, Inpp5d, Crkl, Fes, Hras, Rac2, Rapgef1, Selp, Gsk3a, Foxo1, Pak1, Socs2, Rxra, Map2k1, Hck, Mmp2, Socs3, Rac1, Bcl2l1, Cdc42, Fyn

Diagram labels: CY->PM; MT->CY; CY->NU; Accession Number: NetPath 15; Receptor; Ligand; Molecule in the pathway; Proteins in a complex interaction; Enzyme complex; Molecular Association; (Protein-protein interaction); Reaction through unknown mechanisms/molecules; Autophosphorylation; Acetylation; Deacetylation; Glycosylation; Methylation; Demethylation; Palmitoylation; Phosphorylation; Dephosphorylation; Proteolytic cleavage; Sumoylation; Desumoylation; Ubiquitination; Deubiquitination; Activation; Inhibition; Recruitment; Control; Translocation; Cytoplasm; Extracellular; Endosome; Endoplasmic reticulum; Golgi apparatus; Mitochondrion; Nucleus; Plasma membrane